# type 4 fimbrial biogenesis protein PilM (pilM, PA5044)

Organism: Pseudomonas aeruginosa PAO1
Location: Cytoplasmic Membrane
General function: type IV pilus biogenesis, type IV pilus-dependent motility, type IV pilus biogenesis, type IV pilus biogenesis, type IV pilus-dependent motility, type IV pilus-dependent motility

## Gene Ontology
Component: type IV pilus
Process: type IV pilus biogenesis; type IV pilus-dependent motility; type IV pilus biogenesis; type IV pilus biogenesis; type IV pilus-dependent motility; type IV pilus-dependent motility